EC 4.2.1.121: colneleate synthase

Reaction catalysed:
- (9S)-hydroperoxy-(10E,12Z)-octadecadienoate = colneleate + H2O
Other names: 9-DES; 9-divinyl ether synthase; CYP74D; CYP74D1
Comments:
- It catalyzes the selective removal of pro-R hydrogen at C-8 in the biosynthesis of colneleic acid.
- It forms also (8E)-9-[(1E,3Z,6Z)-nona-1,3,6-trien-1-yloxy]non-8-enoic acid (i.e. colnelenate) from (9Z,10E,12Z,15Z)-9-hydroperoxy-10,12,15-octadecatrienoate.
- The corresponding 13-hydroperoxides are poor substrates.
- The divinyl ethers colneleate and colnelenate have antimicrobial activity.
Class: Lyases (EC 4.-.-.-) > Carbon-oxygen lyases (EC 4.2.-.-) > Hydro-lyases (EC 4.2.1.-)
Rhea reactions: (9S)-hydroperoxy-(10E,12Z)-octadecadienoate = colneleate + H2O (RHEA:28174); (9S)-hydroperoxy-(10E,12Z,15Z)-octadecatrienoate = colnelenate + H2O (RHEA:28178)
Cofactors recorded on its proteins: heme (1)
Pathways recorded on its proteins:
- Lipid metabolism; oxylipin biosynthesis (1)

Swiss-Prot proteins (5 in 5 organisms):
- Allium sativum (Garlic): CYP74 (Q2WE96)
- Capsicum annuum (Capsicum pepper): DES (Q0PHS9)
- Nicotiana tabacum (Common tobacco): DES1 (Q8W2N5)
- Solanum lycopersicum (Tomato) (Lycopersicon esculentum): DES (Q9FPM6)
- Solanum tuberosum (Potato): DES (Q9AVQ1)
